Cell Wall and Capsule (pathway)

ModelSEED model template for mycobacteria. Each reaction is followed by the functional roles that bring it into a model.

D-mannose-6-phosphate <=> D-fructose-6-phosphate (rxn00559; conditional)
  requires: Mannose-6-phosphate isomerase (EC 5.3.1.8) OR Mannose-6-phosphate isomerase, class I (EC 5.3.1.8)
D-Arabinose5-phosphate <=> D-Ribulose5-phosphate (rxn01117; conditional)
  requires: Arabinose 5-phosphate isomerase (EC 5.3.1.13)
UDP-glucose + inner core oligosaccharide lipid A <=> UDP + 5 H+ + glucosyl-inner core oligosaccharide lipid A (rxn08618; conditional)
  requires: UDP-glucose:(heptosyl) LPS alpha1,3-glucosyltransferase WaaG (EC 2.4.1.-)
UDP-glucose + glucosyl-inner core oligosaccharide lipid A <=> UDP + H+ + galactosyl-glucosyl-inner core oligosaccharide lipid A (rxn08583; conditional)
  requires: Lipopolysaccharide 1,6-galactosyltransferase (EC 2.4.1.-)
UDP-glucose + galactosyl-glucosyl-inner core oligosaccharide lipid A <=> UDP + H+ + glucosyl-galactosyl-glucosyl-inner core oligosaccharide lipid A (rxn08619; conditional)
  requires: UDP-glucose:(glucosyl)lipopolysaccharide alpha-1,3-glucosyltransferase WaaO (EC 2.4.1.-)
UDP-glucose + glucosyl-galactosyl-glucosyl-inner core oligosaccharide lipid A <=> UDP + H+ + glucosyl-glucosyl-galactosyl-glucosyl-inner core oligosaccharide lipid A (rxn08620; conditional)
  requires: UDP-galactose:(galactosyl) LPS alpha1,2-galactosyltransferase WaaW (EC 2.4.1.-)
ADP-L-glycero-D-manno-heptose + glucosyl-glucosyl-galactosyl-glucosyl-inner core oligosaccharide lipid A <=> ADP + H+ + core oligosaccharide lipid A (rxn08713; conditional)
  requires: Lipopolysaccharide 1,2-N-acetylglucosaminetransferase (EC 2.4.1.56)
ATP + heptosyl-heptosyl-kdo2-lipidA <=> ADP + H+ + phospho-heptosyl-heptosyl-kdo2-lipidA (rxn08708; conditional)
  requires: Lipopolysaccharide core biosynthesis protein WaaP (EC 2.7.-.-), heptosyl-I-kinase
ADP-L-glycero-D-manno-heptose + phospho-heptosyl-heptosyl-kdo2-lipidA <=> ADP + H+ + heptosyl-phospho-heptosyl-heptosyl-kdo2-lipidA (rxn08712; conditional)
  requires: Lipopolysaccharide heptosyltransferase III (EC 2.4.1.-)
ATP + heptosyl-phospho-heptosyl-heptosyl-kdo2-lipidA <=> ADP + H+ + phospho-heptosyl-phospho-heptosyl-heptosyl-kdo2-lipidA (rxn08709; conditional)
  requires: Lipopolysaccharide core biosynthesis protein RfaY
CMP-KDO + phospho-heptosyl-phospho-heptosyl-heptosyl-kdo2-lipidA <=> CMP + H+ + kdo-phospho-heptosyl-phospho-heptosyl-heptosyl-kdo2-lipidA (rxn08954; conditional)
  requires: Lipopolysaccharide core biosynthesis protein RfaZ
kdo2-lipid a + ADP-L-glycero-D-manno-heptose <=> ADP + H+ + heptosyl-kdo2-lipidA (rxn08710; conditional)
  requires: Lipopolysaccharide heptosyltransferase I (EC 2.4.1.-)
45 UDPglucuronate + 45 UDP-N-acetyl-D-galactosamine <=> 45 UDP + 45 H+ + 45 UMP + teichuronic acid (GlcA+GalNac, 45 repeating unit) (rxn09996; conditional)
  requires: Putative teichuronic acid biosynthesis glycosyl transferase TuaH AND Teichuronic acid biosynthesis protein TuaF AND Putative teichuronic acid biosynthesis glycosyl transferase TuaC AND Putative N-acetylgalactosaminyl-diphosphoundecaprenol glucuronosyltransferase AND Teichuronic acid biosynthesis protein TuaB AND Teichuronic acid biosynthesis protein TuaE, putative secreted polysaccharide polymerase
45 ATP + 45 D-Alanine + Prenol-45n teichoic acid => 45 PPi + 45 AMP + 45 H+ + Prenol-45n teichoic acid-alanine substituted (rxn10191; conditional)
  requires: D-alanyl transfer protein DltB AND Poly(glycerophosphate chain) D-alanine transfer protein DltD AND D-alanine--poly(phosphoribitol) ligase subunit 2 (EC 6.1.1.13) AND D-alanine--poly(phosphoribitol) ligase subunit 1 (EC 6.1.1.13)
45 UDP-glucose + Prenol-45n teichoic acid <=> 45 UDP + 45 H+ + Prenol-45n teichoic acid-glucose substituted (rxn10193; conditional)
  requires: Poly(glycerol-phosphate) alpha-glucosyltransferase (EC 2.4.1.52)
H2O + 30 UDP-glucose + 30 UDP-N-acetyl-D-galactosamine <=> 30 UDP + 60 H+ + 30 UMP + tcam (rxn10197; conditional)
  requires: Minor teichoic acid biosynthesis protein GgaB OR Minor teichoic acid biosynthesis protein GgaA
UDP-glucose + 1,2-Diacyl-sn-glycerol dihexadecanoyl <=> UDP + H+ + Monoglucosyl-1,2 dipalmitoylglycerol (rxn10280; conditional)
  requires: diglucosyldiacylglycerol synthase (LTA membrane anchor synthesis)
UDP-glucose + Monoglucosyl-1,2 dipalmitoylglycerol <=> UDP + H+ + Diglucosyl-1,2 dipalmitoylglycerol (rxn10271; conditional)
  requires: diglucosyldiacylglycerol synthase (LTA membrane anchor synthesis)
UDP-glucose + 1,2-Diacyl-sn-glycerol ditetradecanoyl <=> UDP + H+ + Monoglucosyl-1,2 dimyristoylglycerol (rxn10281; conditional)
  requires: diglucosyldiacylglycerol synthase (LTA membrane anchor synthesis)
UDP-glucose + Monoglucosyl-1,2 dimyristoylglycerol <=> UDP + H+ + Diglucosyl-1,2 dimyristoylglycerol (rxn10272; conditional)
  requires: diglucosyldiacylglycerol synthase (LTA membrane anchor synthesis)
UDP-glucose + 1,2-Diacyl-sn-glycerol dioctadecanoyl <=> UDP + H+ + Monoglucosyl-1,2 distearoylglycerol (rxn10282; conditional)
  requires: diglucosyldiacylglycerol synthase (LTA membrane anchor synthesis)
UDP-glucose + Monoglucosyl-1,2 distearoylglycerol <=> UDP + H+ + Diglucosyl-1,2 distearoylglycerol (rxn10273; conditional)
  requires: diglucosyldiacylglycerol synthase (LTA membrane anchor synthesis)
UDP-glucose + 1,2-Diisoheptadecanoyl-sn-glycerol <=> UDP + H+ + Monoglucosyl-1,2 diisoheptadecanoylglycerol (rxn10283; conditional)
  requires: diglucosyldiacylglycerol synthase (LTA membrane anchor synthesis)
UDP-glucose + Monoglucosyl-1,2 diisoheptadecanoylglycerol <=> UDP + H+ + Diglucosyl-1,2 diisoheptadecanoylglycerol (rxn10274; conditional)
  requires: diglucosyldiacylglycerol synthase (LTA membrane anchor synthesis)
UDP-glucose + 1,2-Dianteisoheptadecanoyl-sn-glycerol <=> UDP + H+ + Monoglucosyl-1,2 dianteisoheptadecanoylglycerol (rxn10284; conditional)
  requires: diglucosyldiacylglycerol synthase (LTA membrane anchor synthesis)
UDP-glucose + Monoglucosyl-1,2 dianteisoheptadecanoylglycerol <=> UDP + H+ + Diglucosyl-1,2 dianteisoheptadecanoylglycerol (rxn10275; conditional)
  requires: diglucosyldiacylglycerol synthase (LTA membrane anchor synthesis)
UDP-glucose + 1,2-Diisotetradecanoyl-sn-glycerol <=> UDP + H+ + Monoglucosyl-1,2 diisotetradecanoylglycerol (rxn10285; conditional)
  requires: diglucosyldiacylglycerol synthase (LTA membrane anchor synthesis)
UDP-glucose + Monoglucosyl-1,2 diisotetradecanoylglycerol <=> UDP + H+ + Diglucosyl-1,2 diisotetradecanoylglycerol (rxn10276; conditional)
  requires: diglucosyldiacylglycerol synthase (LTA membrane anchor synthesis)
UDP-glucose + 1,2-Diisopentadecanoyl-sn-glycerol <=> UDP + H+ + Monoglucosyl-1,2 diisopentadecanoylglycerol (rxn10286; conditional)
  requires: diglucosyldiacylglycerol synthase (LTA membrane anchor synthesis)
UDP-glucose + Monoglucosyl-1,2 diisopentadecanoylglycerol <=> UDP + H+ + Diglucosyl-1,2 diisopentadecanoylglycerol (rxn10277; conditional)
  requires: diglucosyldiacylglycerol synthase (LTA membrane anchor synthesis)
UDP-glucose + 1,2-Dianteisopentadecanoyl-sn-glycerol <=> UDP + H+ + Monoglucosyl-1,2 dianteisopentadecanoylglycerol (rxn10287; conditional)
  requires: diglucosyldiacylglycerol synthase (LTA membrane anchor synthesis)
UDP-glucose + Monoglucosyl-1,2 dianteisopentadecanoylglycerol <=> UDP + H+ + Diglucosyl-1,2 dianteisopentadecanoylglycerol (rxn10278; conditional)
  requires: diglucosyldiacylglycerol synthase (LTA membrane anchor synthesis)
UDP-glucose + 1,2-Diisohexadecanoyl-sn-glycerol <=> UDP + H+ + Monoglucosyl-1,2 diisohexadecanoylglycerol (rxn10288; conditional)
  requires: diglucosyldiacylglycerol synthase (LTA membrane anchor synthesis)
UDP-glucose + Monoglucosyl-1,2 diisohexadecanoylglycerol <=> UDP + H+ + Diglucosyl-1,2 diisohexadecanoylglycerol (rxn10279; conditional)
  requires: diglucosyldiacylglycerol synthase (LTA membrane anchor synthesis)
24 UDP-glucose + Palmitoyllipoteichoic acid (n=24), linked, unsubstituted <=> 24 UDP + 24 H+ + Palmitoyllipoteichoic acid (n=24), linked, glucose substituted (rxn10298; conditional)
  requires: Poly(glycerol-phosphate) alpha-glucosyltransferase (EC 2.4.1.52)
24 UDP-glucose + Myristoyllipoteichoic acid (n=24), linked, unsubstituted <=> 24 UDP + 24 H+ + Myristoyllipoteichoic acid (n=24), linked, glucose substituted (rxn10299; conditional)
  requires: Poly(glycerol-phosphate) alpha-glucosyltransferase (EC 2.4.1.52)
24 UDP-glucose + Stearoyllipoteichoic acid (n=24), linked, unsubstituted <=> 24 UDP + 24 H+ + Stearoyllipoteichoic acid (n=24), linked, glucose substituted (rxn10300; conditional)
  requires: Poly(glycerol-phosphate) alpha-glucosyltransferase (EC 2.4.1.52)
24 UDP-glucose + Isoheptadecanoyllipoteichoic acid (n=24), linked, unsubstituted <=> 24 UDP + 24 H+ + Isoheptadecanoyllipoteichoic acid (n=24), linked, glucose substituted (rxn10301; conditional)
  requires: Poly(glycerol-phosphate) alpha-glucosyltransferase (EC 2.4.1.52)
24 UDP-glucose + Anteisoheptadecanoyllipoteichoic acid (n=24), linked, unsubstituted <=> 24 UDP + 24 H+ + Anteisoheptadecanoyllipoteichoic acid (n=24), linked, glucose substituted (rxn10302; conditional)
  requires: Poly(glycerol-phosphate) alpha-glucosyltransferase (EC 2.4.1.52)
24 UDP-glucose + Isotetradecanoyllipoteichoic acid (n=24), linked, unsubstituted <=> 24 UDP + 24 H+ + Isotetradecanoyllipoteichoic acid (n=24), linked, glucose substituted (rxn10303; conditional)
  requires: Poly(glycerol-phosphate) alpha-glucosyltransferase (EC 2.4.1.52)
24 UDP-glucose + Isopentadecanoyllipoteichoic acid (n=24), linked, unsubstituted <=> 24 UDP + 24 H+ + Isopentadecanoyllipoteichoic acid (n=24), linked, glucose substituted (rxn10304; conditional)
  requires: Poly(glycerol-phosphate) alpha-glucosyltransferase (EC 2.4.1.52)
24 UDP-glucose + Anteisopentadecanoyllipoteichoic acid (n=24), linked, unsubstituted <=> 24 UDP + 24 H+ + Anteisopentadecanoyllipoteichoic acid (n=24), linked, glucose substituted (rxn10305; conditional)
  requires: Poly(glycerol-phosphate) alpha-glucosyltransferase (EC 2.4.1.52)
24 UDP-glucose + Isohexadecanoyllipoteichoic acid (n=24), linked, unsubstituted <=> 24 UDP + 24 H+ + Isohexadecanoyllipoteichoic acid (n=24), linked, glucose substituted (rxn10306; conditional)
  requires: Poly(glycerol-phosphate) alpha-glucosyltransferase (EC 2.4.1.52)
24 ATP + 24 D-Alanine + Palmitoyllipoteichoic acid (n=24), linked, unsubstituted => 24 PPi + 24 AMP + 24 H+ + Palmitoyllipoteichoic acid (n=24), linked, D-alanine substituted (rxn10316; conditional)
  requires: Poly(glycerophosphate chain) D-alanine transfer protein DltD
24 ATP + 24 D-Alanine + Myristoyllipoteichoic acid (n=24), linked, unsubstituted => 24 PPi + 24 AMP + 26 H+ + Myristoyllipoteichoic acid (n=24), linked, D-alanine substituted (rxn10317; conditional)
  requires: Poly(glycerophosphate chain) D-alanine transfer protein DltD
24 ATP + 24 D-Alanine + Stearoyllipoteichoic acid (n=24), linked, unsubstituted => 24 PPi + 24 AMP + 24 H+ + Stearoyllipoteichoic acid (n=24), linked, D-alanine substituted (rxn10318; conditional)
  requires: Poly(glycerophosphate chain) D-alanine transfer protein DltD
24 ATP + 24 D-Alanine + Isoheptadecanoyllipoteichoic acid (n=24), linked, unsubstituted => 24 PPi + 24 AMP + 24 H+ + Isoheptadecanoyllipoteichoic acid (n=24), linked, D-alanine substituted (rxn10319; conditional)
  requires: Poly(glycerophosphate chain) D-alanine transfer protein DltD
24 ATP + 24 D-Alanine + Anteisoheptadecanoyllipoteichoic acid (n=24), linked, unsubstituted => 24 PPi + 24 AMP + 24 H+ + Anteisoheptadecanoyllipoteichoic acid (n=24), linked, D-alanine substituted (rxn10320; conditional)
  requires: Poly(glycerophosphate chain) D-alanine transfer protein DltD
24 ATP + 24 D-Alanine + Isotetradecanoyllipoteichoic acid (n=24), linked, unsubstituted => 24 PPi + 24 AMP + 24 H+ + Isotetradecanoyllipoteichoic acid (n=24), linked, D-alanine substituted (rxn10321; conditional)
  requires: Poly(glycerophosphate chain) D-alanine transfer protein DltD
24 ATP + 24 D-Alanine + Isopentadecanoyllipoteichoic acid (n=24), linked, unsubstituted => 24 PPi + 24 AMP + 24 H+ + Isopentadecanoyllipoteichoic acid (n=24), linked, D-alanine substituted (rxn10322; conditional)
  requires: Poly(glycerophosphate chain) D-alanine transfer protein DltD
24 ATP + 24 D-Alanine + Anteisopentadecanoyllipoteichoic acid (n=24), linked, unsubstituted => 24 PPi + 24 AMP + 23 H+ + Anteisopentadecanoyllipoteichoic acid (n=24), linked, D-alanine substituted (rxn10323; conditional)
  requires: Poly(glycerophosphate chain) D-alanine transfer protein DltD
24 ATP + 24 D-Alanine + Isohexadecanoyllipoteichoic acid (n=24), linked, unsubstituted => 24 PPi + 24 AMP + 24 H+ + Isohexadecanoyllipoteichoic acid (n=24), linked, D-alanine substituted (rxn10324; conditional)
  requires: Poly(glycerophosphate chain) D-alanine transfer protein DltD
H+ [outside] + Glucuronate [outside] <=> H+ [inside] + Glucuronate [inside] (rxn05574; conditional)
  requires: Hexuronate transporter
H+ [outside] + D-Galacturonate [outside] <=> H+ [inside] + D-Galacturonate [inside] (rxn05673; conditional)
  requires: Hexuronate transporter